Signed pathway graph from NCI-PID. Organism: Homo sapiens.

- WNT5A/FZD2/ROR2 (dimer) is a complex of ROR2, FZD2, WNT5A
- WNT5A/FZD7 is a complex of FZD7, WNT5A
- WNT5A/FZD7 promotes (+) Wnt receptor signaling pathway, planar cell polarity pathway (process)
- RSPO1 inhibits (-) DKK1/LRP6
- WNT3A-WNT5A/FZD5-FZD6/ROR2(dimer)/CTHRC1(trimer) is a complex of CTHRC1(trimer), ROR2, FZD5-FZD6, WNT3A-WNT5A
- clathrin coat assembly activates or gives rise to (+) DKK1/LRP6/Kremen 1-Kremen 2
- LRP5 is released or formed from ROR2, LRP5, FZD4, WNT5A
- WNT7B/FZD1/LRP5 is a complex of LRP5, FZD1, WNT7B
- WNT7B/FZD1/LRP5 promotes (+) Wnt receptor signaling pathway through beta-catenin (process)
- WNT7B/FZD10/LRP5 is a complex of LRP5, FZD10, WNT7B
- WNT7B/FZD10/LRP5 promotes (+) Wnt receptor signaling pathway through beta-catenin (process)
- FZD4 is released or formed from ROR2, LRP5, FZD4, WNT5A
- WNT5A/FZD4/LRP5 is a complex of ROR2, LRP5, FZD4, WNT5A
- WNT5A/FZD4/LRP5 promotes (+) Wnt receptor signaling pathway through beta-catenin (process)
- WNT5A/ROR2 is a complex of ROR2, LRP5, FZD4, WNT5A
- Kremen 1-Kremen 2 is released or formed from DKK1/LRP6/Kremen 1-Kremen 2
- DKK1/LRP6/Kremen 1-Kremen 2 is a complex of Kremen 1-Kremen 2, DKK1/LRP6
- DKK1 is released or formed from DKK1/LRP6/Kremen 1-Kremen 2, DKK1/LRP6
- DKK1 promotes (+) degradation (process)
- WNT1/FZD1/LRP5 is a complex of DKK1, LRP5, FZD1, WNT1
- WNT1/FZD1/LRP5 promotes (+) Wnt receptor signaling pathway through beta-catenin (process)
- WNT2/FZD1/LRP6 is a complex of LRP6, FZD1, WNT2
- WNT2/FZD1/LRP6 promotes (+) Wnt receptor signaling pathway through beta-catenin (process)
- WNT2/FZD9/LRP6 is a complex of LRP6, FZD9, WNT2
- WNT2/FZD9/LRP6 promotes (+) Wnt receptor signaling pathway through beta-catenin (process)
- WNT3/FZD1/LRP6 is a complex of LRP6, FZD1, WNT3
- WNT3/FZD1/LRP6 promotes (+) Wnt receptor signaling pathway through beta-catenin (process)
- WNT3A/FZD1 is a complex of FZD1, WNT3A
- WNT3A/FZD1 promotes (+) Wnt receptor signaling pathway, planar cell polarity pathway (process)
- WNT7A/FZD5/LRP6 is a complex of LRP6, FZD5, WNT7A
- WNT7A/FZD5/LRP6 promotes (+) Wnt receptor signaling pathway through beta-catenin (process)
- LRP5/DKK1 is a complex of DKK1, LRP5, FZD1, WNT1
- WNT3A/WNT inhibitory factor 1 is a complex of WIF1, WNT3A
- LRP6 is released or formed from WNT5A, LRP6, FZD2, WNT3A, DKK1/LRP6/Kremen 1-Kremen 2, DKK1/LRP6
- LRP6 promotes (+) receptor recycling (process)
- WNT3A is released or formed from WNT5A, FZD2, DKK1, IGFBP4, LRP6, FZD8, WNT3A
- FZD8 is released or formed from DKK1, LRP6, FZD8, WNT3A
- WNT3A/FZD8/LRP6/PRR is a complex of vacuolar proton-transporting V-type ATPase complex, ATP6AP2, LRP6, FZD8, WNT3A
- WNT3A/FZD8/LRP6/PRR promotes (+) Wnt receptor signaling pathway through beta-catenin (process)
- WNT3A/FZD8/LRP6 is a complex of DKK1, IGFBP4, LRP6, FZD8, WNT3A
- WNT3A/FZD8/LRP6 promotes (+) Wnt receptor signaling pathway through beta-catenin (process)
- FZD8/LRP6/IGFBP4 is a complex of IGFBP4, LRP6, FZD8, WNT3A
- WNT1 is released or formed from SOST, LRP6, FZD8, DKK1, LRP5, FZD1, WNT1
- WNT1/FZD8/Ryk is a complex of RYK, FZD8, WNT1
- WNT1/FZD8/Ryk promotes (+) Wnt receptor signaling pathway through beta-catenin (process)
- WNT1/FZD1/LRP6 is a complex of LRP6, FZD1, WNT1
- WNT1/FZD1/LRP6 promotes (+) Wnt receptor signaling pathway through beta-catenin (process)
- WNT1/FZD8/LRP6 is a complex of DKK1, SOST, LRP6, FZD8, WNT1
- WNT1/FZD8/LRP6 promotes (+) Wnt receptor signaling pathway through beta-catenin (process)
- LRP6/FZD8/SOST is a complex of SOST, LRP6, FZD8, WNT1
- DKK1/LRP6 is a complex of WNT1, DKK1, LRP6, FZD8, WNT3A
- WNT3A/FZD1/LRP6 is a complex of LRP6, FZD1, WNT3A
- WNT3A/FZD1/LRP6 promotes (+) Wnt receptor signaling pathway through beta-catenin (process)
- WNT3A/FZD2/LRP6 is a complex of WNT5A, LRP6, FZD2, WNT3A
- WNT3A/FZD2/LRP6 promotes (+) Wnt receptor signaling pathway through beta-catenin (process)
- WNT5A/FZD2 is a complex of LRP6, WNT3A, FZD2, WNT5A
- WNT5A/FZD2 suppresses (-) Wnt receptor signaling pathway through beta-catenin (process)
- WNT3A/LRP6/FZD5 is a complex of LRP6, FZD5, WNT3A

Genes (25): ATP6AP2, DKK1, FZD1, FZD10, FZD2, FZD4, FZD5, FZD7, FZD8, FZD9, IGFBP4, LRP5, LRP6, ROR2, RSPO1, RYK, SOST, WIF1, WNT1, WNT2, WNT3, WNT3A, WNT5A, WNT7A, WNT7B

Pathway: Wnt signaling network